MNXR173842: beta-amyrin,NADPH:oxygen 11-oxidoreductase (hydroxylating)

Reaction: beta-amyrin (MNXM1077) + H(+) (MNXM1) + O2 (MNXM735438) + NADPH (MNXM738702) = 11alpha-hydroxy-beta-amyrin (MNXM1371462) + NADP(+) (MNXM5) + H2O (WATER)
Mass and charge balanced.
Compounds:
- beta-amyrin (MNXM1077; chebi:10352), C30H50O, charge 0, SMILES CC1(C)CC[C@]2(C)CC[C@]3(C)C(=CC[C@@H]4[C@@]5(C)CC[C@H](O)C(C)(C)[C@@H]5CC[C@]43C)[C@@H]2C1
- H(+) (MNXM1; mnx:PROTON), H, charge 1, SMILES [H+]
- O2 (MNXM735438; chebi:15379), O2, charge 0, SMILES O=O
- NADPH (MNXM738702; chebi:57783), C21H26N7O17P3, charge -4, SMILES NC(=O)C1=CN([C@@H]2O[C@H](COP(=O)([O-])OP(=O)([O-])OC[C@H]3O[C@@H](N4C=NC5=C4N=CN=C5N)[C@H](OP(=O)([O-])[O-])[C@@H]3O)[C@@H](O)[C@H]2O)C=CC1
- 11alpha-hydroxy-beta-amyrin (MNXM1371462; chebi:63177), C30H50O2, charge 0, SMILES CC1(C)CC[C@]2(C)CC[C@]3(C)C(=C[C@@H](O)[C@@H]4[C@@]5(C)CC[C@H](O)C(C)(C)[C@@H]5CC[C@]43C)[C@@H]2C1
- NADP(+) (MNXM5; chebi:58349), C21H25N7O17P3, charge -3, SMILES NC(=O)C1=CC=C[N+]([C@@H]2O[C@H](COP(=O)([O-])OP(=O)([O-])OC[C@H]3O[C@@H](N4C=NC5=C4N=CN=C5N)[C@H](OP(=O)([O-])[O-])[C@@H]3O)[C@@H](O)[C@H]2O)=C1
- H2O (WATER; mnx:WATER), H2O, charge 0, SMILES [H]O[H]
EC numbers: 1.14.13.134 (Transferred entry: 1.14.14.152)

The same reaction in each source database:
- ModelSEED rxn16656 (beta-amyrin,NADPH:oxygen 11-oxidoreductase (hydroxylating); R09815; beta-amyrin monooxygenase): NADPH + O2 + H+ + beta-Amyrin = H2O + NADP + 11alpha-Hydroxy-beta-amyrin
